Proansamycin X <=> 34a-Deoxy-rifamycin W
KEGG reaction R06599

[Equation]
Proansamycin X <=> 34a-Deoxy-rifamycin W

[Compounds]
Proansamycin X (C12176, C35H47NO10)
34a-Deoxy-rifamycin W (C14721, C35H45NO10)

[Substrate-product pairs]
Proansamycin X / 34a-Deoxy-rifamycin W (RC01747)

[Pathways]
Biosynthesis of ansamycins (map01051)
Biosynthesis of secondary metabolites (map01110)

[Comment]
unclear reaction
